ALAD
Organism: Homo sapiens
Identifier: P13716
Protein name: Delta-aminolevulinic acid dehydratase

Regulation collected from pathway and interaction resources:
1. Binding partners, no direction known: ALAD [HINT, HPRD; PMID 12897770, 28045381, 11591653]

Intercellular roles and location: ecm, extracellular, intracellular